Regulon: NanR regulon
Organism: Staphylococcus saprophyticus subsp. saprophyticus ATCC 15305
Source: RegPrecise 3
Regulator type: Transcription factor
Regulation mode: repressor
Size: 8 genes in 5 operons
Method: comparative genomics reconstruction; positions are relative to the first gene's start codon
Biological process: Sialic acid utilization; N-acetylglucosamine utilization
Effector: N-acetylmannosamine-6-phosphate
Regulator family: RpiR
Regulator locus tag: SSP0373
Regulog: NanR - Staphylococcaceae

Regulated operons:
Operon nanE
  Site: ATGAAAATGTTTTTCAT at -125 (score 6.2)
  nanE (SSP0372): N-acetylmannosamine-6-phosphate 2-epimerase (EC 5.1.3.9)
Operon nanR
  Site: ATGAAAAACATTTTCAT at -58 (score 6.2)
  nanR (SSP0373): Sialic acid utilization regulator NanR, RpiR family
Operon nanA-nanT
  Site: TTGAAAAATATTTTCAT at -250 (score 6.3)
  nanA (SSP0375): N-acetylneuraminate lyase (EC 4.1.3.3)
  nanT (SSP0376): N-Acetylneuraminic acid permease
Operon nanK
  Site: ATGAAAATATTTTTCAA at -90 (score 6.3)
  nanK (SSP0374): N-acetylmannosamine kinase (EC 2.7.1.60)
Operon nagE-nagE-nagB
  Site: ATGAAAATATTTTTCGT at -85 (score 5.8)
  nagE (SSP0233): N-acetylglucosamine specific PTS, EIIABC component
  nagE (SSP0234): N-acetylglucosamine specific PTS, EIIABC component
  nagB (SSP0235): Glucosamine-6-phosphate deaminase (EC 3.5.99.6)
